The network composed of reactions exhibiting change in flux in response to increase in glycerol uptake
Investigating mixotrophic metabolism in the model diatom Phaeodactylum tricornutum. Valeria Villanova, et al. Philos Trans R Soc Lond B Biol Sci. 2017 Sep 5;372(1728):20160404. PMC5516113, F3

The network composed of reactions exhibiting change in flux in response to increase in glycerol uptake. To understand the potential metabolic response in the presence of glycerol, flux balance analysis, with minimization of the sum of absolute fluxes as the objective function together with biomass production constraint, was performed repeatedly with gradual increase in glycerol uptake. This analysis was used to identify reactions with co-related response to change in glycerol uptake in the presence of light. Reactions r1–r20, Calvin cycle/glycolysis/gluconeogenesis; r21, Pyrdh, r22–r32; TCA cycle; r33–r35, C4 metabolism; r36–r40, Thr metabolism; r41–r45, glycerate metabolism; r46–r47, oxidative pentose phosphate pathway; r48–49, glycerol degradation; r50, RuBP oxygenase; r51, glycolate oxidase; r52, LHD I–V, etc.; AOX, alternative oxidase; L1–L2, light reactions. Reactions with increased flux are denoted by green, while those with reduced flux are denoted by red. Note: Flux in RuBP carboxylase decreases; however, flux in most of the reactions involved with the Calvin cycle increases, as they are also associated with other metabolic routes. External metabolites are denoted in the boxes; CO2 and O2 are considered to be exchanged between the organism and the medium. 2KG, 2-ketoglutarate; 2PG, 2-phospho-d-glycerate; 6PG, 6-phospho-gluconate; AcAld, acetaldehyde; AcCoA, acetyl-CoA; Acet, acetate; ADP, adenosine diphosphate; Ala, alanine; Asp, aspartate; ATP, adenosine triphosphate; BPGA, 1,3-diphosphate glycerate; Cit, citrate; Cyt_ox, cytochrome c oxidized; Cyt_red, cytochrome c reduced; dagat2d, diacyl glycerol acyltransferase 3 phosphate; DHA, docosahexaenoic acid; DHAP, dihydroxyacetone phosphate; E4P, erythrose-4-phosphate; EPA, eicosapentaenoic acid; F6P, fructose-6-phosphate; FA, fatty acid; fbac5, fructose bisphosphate aldolase; FBP, fructose bisphosphate; FBPaldol, FBP aldolase; FBPase, fructose 1,6-bisphosphatase; Fum, fumarate; G1P, glucose-1-phosphate; G6P, glucose-6-phosphate; G6Piso, G6P isomerase; GAP, glyceraldehyde-3-phosphate; Glt, glutamate; Gly, glycine; Glyc3P, glycerol-3-phosphate; Glyox, glyoxalate; gmd, GDP-mannose 4,6-dehydratase; IsoCit, isocitrate; Lacdh, lactate dehydrogenase; Leu, leucine; M1PDH, mannose-1-phosphate dehydrogenase; Mal, malate; NAD, nicotinamide adenine dinucleotide; NADP, nicotinamide adenine dinucleotide phosphate; OAA, oxaloacetic acid; OH-Pyr, 3-hydroxypyruvate; PEP, phosphoenol pyruvate; PGA, 3-phospho-d-glycerate; Pi, phosphate; ptd9, fatty acid desaturases 9; PUFA, polyunsaturated fatty acid; Pyr, pyruvate; Pyrdh, pyruvate dehydrogenase; Q, ubiquinone; QH2, ubiquinol; R5P, ribose-5-phosphate; Ru5P, ribulose-5-phosphate; Rubisco, RuBP carboxylase/oxygenase; RuBP, ribulose-1,5-bisphosphate; S7P, sedoheptulose-7-phosphate; SBP, sedoheptulose-1,7-bisphosphate; Ser, serine; Suc, succinate; SucAld, succinic semialdehyde; SucCoA, succinyl-S-CoA; TAG, triacylglycerol; Thr, threonine; TPI, triosephosphate isomerase; VAL, valine; X5P, xylulose-5-phosphate.
